MNXR157441: Fe(III)-(2,3-dihydroxybenzoylserine)3 reductase via NADPH

Reaction: 2 Fe(2+) + 2 2-3-dihydroxybenzoylserine trimer + NADP(+) = 2 2-3-dihydroxybenzoylserine trimer-Fe-III + NADPH
Not balanced or not checked.
Compounds:
- Fe(2+) (MNXM1370983; chebi:29033), Fe, charge 2, SMILES [Fe+2]
- 2-3-dihydroxybenzoylserine trimer (MNXM145882; biggM:23dhbzs3)
- NADP(+) (MNXM5; chebi:58349), C21H25N7O17P3, charge -3, SMILES NC(=O)C1=CC=C[N+]([C@@H]2O[C@H](COP(=O)([O-])OP(=O)([O-])OC[C@H]3O[C@@H](N4C=NC5=C4N=CN=C5N)[C@H](OP(=O)([O-])[O-])[C@@H]3O)[C@@H](O)[C@H]2O)=C1
- 2-3-dihydroxybenzoylserine trimer-Fe-III (MNXM146250; biggM:fe3dhbzs3)
- NADPH (MNXM738702; chebi:57783), C21H26N7O17P3, charge -4, SMILES NC(=O)C1=CN([C@@H]2O[C@H](COP(=O)([O-])OP(=O)([O-])OC[C@H]3O[C@@H](N4C=NC5=C4N=CN=C5N)[C@H](OP(=O)([O-])[O-])[C@@H]3O)[C@@H](O)[C@H]2O)C=CC1

The same reaction in each source database:
- BiGG FE3DHBZS3R (Fe(III)-(2,3-dihydroxybenzoylserine)3 reductase via NADPH): 2 Fe2+ mitochondria + 3 H+ + Nicotinamide adenine dinucleotide phosphate + 2 2-3-dihydroxybenzoylserine trimer = Nicotinamide adenine dinucleotide phosphate - reduced + 2 2-3-dihydroxybenzoylserine trimer-Fe-III
